Reaction: 14-Demethyllanosterol + NADPH + H+ <=> 4,4-Dimethyl-5alpha-cholesta-8-en-3beta-ol + NADP+
KEGG reaction R07499

Equation
14-Demethyllanosterol + NADPH + H+ <=> 4,4-Dimethyl-5alpha-cholesta-8-en-3beta-ol + NADP+

Compounds
NADPH (C00005, C21H30N7O17P3)
NADP+ (C00006, C21H29N7O17P3)
H+ (C00080, H)
14-Demethyllanosterol (C05108, C29H48O)
4,4-Dimethyl-5alpha-cholesta-8-en-3beta-ol (C15915, C29H50O)

Substrate-product pairs
NADPH / NADP+ (RC00001)
14-Demethyllanosterol / 4,4-Dimethyl-5alpha-cholesta-8-en-3beta-ol (RC00522)

Pathways
Steroid biosynthesis (map00100)

Enzymes
Delta24-sterol reductase (EC 1.3.1.72)

Orthologs
Delta24-sterol reductase (DHCR24, DWF1, K09828): human DHCR24; Arabidopsis DWF1
